UDP-4-amino-4,6-dideoxy-alpha-D-N-acetyl-D-glucosamine (cpd24061) in ModelSEED biochemistry

formula C17H27N4O15P2, charge -1, mass 590.0; SMILES CC(=O)N[C@H]1[C@@H](OP(=O)([O-])OP(=O)([O-])OC[C@H]2O[C@@H](n3ccc(=O)[nH]c3=O)[C@H](O)[C@@H]2O)O[C@H](C)[C@@H]([NH3+])[C@@H]1O; InChIKey FUUMLYWEEZBCQR-UINYWEPJSA-M

Synonyms: 4-azaniumyl-4,6-dideoxy-N-acetyl-alpha-D-glucosamine(1-); UDP-N-acetylbacillosamine; uridine 5'-[3-(2-acetamido-4-azaniumyl-2,4,6-trideoxy-alpha-D-glucopyranosyl) diphosphate]

MetaCyc CPD-13846; ChEBI 63277

Consumed in:
- 2-Oxoglutarate + UDP-4-amino-4,6-dideoxy-alpha-D-N-acetyl-D-glucosamine <=> L-Glutamate + UDP-2-acetamido-2,6-dideoxy-alpha-D-xylo-4-hexulose (rxn23192, EC 2.6.1.34, 2.6.1.91)
- Acetyl-CoA + UDP-4-amino-4,6-dideoxy-alpha-D-N-acetyl-D-glucosamine <=> CoA + H+ + UDP-2,4-diacetamido-2,4,6-trideoxy-alpha-D-glucopyranose (rxn23511, EC 2.3.1.-, 2.3.1.203)